Stk25 (MGI:MGI:1891699)
Organism: Mus musculus
Type: Gene Ontology causal activity model

Annotated activities:
- Stk25 acts causally upstream of or within establishment or maintenance of cell polarity (occurs in CNS neuron (sensu Vertebrata)) [mutant phenotype: PMID 21111240]
- Stk25 acts causally upstream of or within Golgi localization (occurs in CNS neuron (sensu Vertebrata); occurs in hippocampus) [mutant phenotype: PMID 21111240]
- Stk25 acts causally upstream of or within positive regulation of axonogenesis [genetic interaction: PMID 21111240]
- Stk25 acts causally upstream of or within protein phosphorylation [mutant phenotype: PMID 19451227]
- Stk25 has protein binding; input Strada [physical interaction: PMID 21111240]
- Stk25 has protein binding; input Golga2 [physical interaction: PMID 21111240]
Other statements:
- CNS neuron (sensu Vertebrata)